Relations of Homo sapiens DAO in Comparative Toxicogenomics Database, through Pathway Commons
Pathway Commons computed the links between genes from records about chemicals. Many just mean that two genes share a chemical or a treatment in the cited papers.

DAO changes the state of AHR; CYP1A1.
DAO has its expression controlled by PPARA [PMID 19710929].
DAO is affected by 17beta-estradiol [PMID 20106945]; 2,3,7,8-tetrachlorodibenzodioxine [PMID 20106945, 21632981, 22298810]; O-methyleugenol [PMID 32234424]; Resveratrol [PMID 23557933]; Rosiglitazone [PMID 25572481]; aflatoxin B1 [PMID 20106945, 21632981, 21641981, 27153756]; benzo[a]pyrene [PMID 20106945, 21632981, 27901495, 32234424]; benzo[e]pyrene [PMID 30157460]; chlorpromazine [PMID 18615285]; cyclosporin A [PMID 20106945, 27989131]; epoxomicin [PMID 28451739]; methapyrilene [PMID 30157460]; paracetamol [PMID 21420995, 22230336, 29067470]; perfluorononanoic acid [PMID 32588087]; pirinixic acid [PMID 19710929]; sodium arsenite [PMID 29301061, 37682722]; sodium azide [PMID 16846222]; valproic acid [PMID 29154799, 33150595].